3-oxo-(7Z)-tetradecenoyl-CoA (cpd34688) in ModelSEED biochemistry

formula C35H54N7O18P3S, charge -4, mass 985.829; SMILES CCCCCC/C=C\CCCC(=O)CC(=O)SCCNC(=O)CCNC(=O)[C@H](O)C(C)(C)COP(=O)([O-])OP(=O)([O-])OC[C@H]1O[C@@H](n2cnc3c(N)ncnc32)[C@H](O)[C@@H]1OP(=O)([O-])[O-]; InChIKey BEPLLRGJVXAEJI-TWAFKMGKSA-J

Synonyms: 3-oxo-14:1-delta7-CoA; 3-oxo-7-cis-tetradecenoyl-CoA

MetaCyc CPD-19157

Formed in:
- Acetyl-CoA + (5Z)-dodec-5-enoyl-CoA <=> CoA + 3-oxo-(7Z)-tetradecenoyl-CoA (rxn42288)
Consumed in:
- NADH + H+ + 3-oxo-(7Z)-tetradecenoyl-CoA <=> NAD + (S)-3-hydroxy-(7Z)-tetradecenoyl-CoA (rxn41212)